Pathway: glycerophospholipid metabolism
Organism: Chromobacterium violaceum (strain ATCC 12472 / DSM 30191 / JCM 1249 / CCUG 213 / NBRC 12614 / NCIMB 9131 / NCTC 9757 / MK)

Class: Membrane lipid metabolism

Member: Glycerol-3-phosphate dehydrogenase [NAD(P)+], gene gpsA (CV_1129), UniProt Q7NYZ3, EC 1.1.1.94
  dihydroxyacetone phosphate + NADH + H(+) => sn-glycerol 3-phosphate + NAD(+) [RHEA:11092]
  dihydroxyacetone phosphate + NADPH + H(+) => sn-glycerol 3-phosphate + NADP(+) [RHEA:11096]
  Location: Cytoplasm
  Evidence for the pathway: by sequence model
